intermediate IV (cpd47502) in ModelSEED biochemistry

formula C21H25N2O4, charge 1, mass 369.439; SMILES C/C=C1/C[NH+]2CC[C@@]34C(=Nc5ccccc53)[C@](C(=O)OC)(C(O)O)[C@H]1C[C@H]24; InChIKey TZLHPXHOPLCTTE-KSPARTEWSA-O

Synonyms: (1R,10S,11S,12E,17S)-12-ethylidene-10-(methoxycarbonyl)-8,14-diazapentacyclo[9.5.2.01,9.02,7.014,17]octadeca-2(7),3,5,8-tetraen-14-ium-10-carboxylate

MetaCyc CPD-21562

Formed in:
- H2O + intermediate III <=> intermediate IV (rxn57947)
Consumed in:
- intermediate IV => Formate + H+ + Akuammicine (rxn57058)